Type: protein
Organism: Homo sapiens

Curated causal relations that act on it:
- Ub:E2 (complex: E2 conjugating enzyme, Ubiquitin) up-regulates the activity of [this protein] by ubiquitination.
  Evidence (PMID 34199813; Homo sapiens): The ubiquitination process is mediated sequentially by three classes of enzymes consisting of a Ub-activating enzyme E1, a Ub-conjugating enzyme E2, and a Ub ligase E3. Ub is first activated by E1 in an adenosine 5′-triphosphate (ATP)-dependent manner t

Regulated entity: TRIM60
Identifier: Q495X7
Protein name: Tripartite motif-containing protein 60